(Araf)51(Galf)30-Rha-GlcNAc-P-P-C50 (cpd48341) in ModelSEED biochemistry

Synonyms: mycobacterial arabinogalactan containing multiple alpha(1->3) arabinofuran linkages

MetaCyc CPD-23319

Formed in:
- 3 decaprenylphosphoryl-beta-D-arabinofuranose + mycobacterial arabinogalactan containing extended alpha(1->3) arabinofuran linkages <=> 3 H+ + 3 Decaprenol phosphate + (Araf)51(Galf)30-Rha-GlcNAc-P-P-C50 (rxn60208)
Consumed in:
- 12 decaprenylphosphoryl-beta-D-arabinofuranose + (Araf)51(Galf)30-Rha-GlcNAc-P-P-C50 <=> 12 H+ + 12 Decaprenol phosphate + (Araf)70(Galf)30-Rha-GlcNAc-P-P-C50 (rxn60105)